Type: protein
Organism: Homo sapiens

Curated causal relations that act on it:
- PTK2 (Focal adhesion kinase 1) up-regulates the activity of [this protein] by phosphorylation at Tyr1176 (LDGEVTPyANTNNNA).
  Evidence (PMID 12540962; Homo sapiens): Results of co-immunoprecipitation, treatment with tyrosine kinase inhibitors and integrin inhibition experiments suggest that FAK is responsible for PMCA4b tyrosine phosphorylation during platelet activation. equence analysis indicates that Y(1176) is a likely substrate for focal adhesion kinase (FAK), while Y(1122) is not located in a tyrosine phosphorylation motif.

Regulated entity: ATP2B4
Identifier: P23634-6
Protein name: Plasma membrane calcium-transporting ATPase 4